MRP17 (SGD:S000001486)
GO-CAM causal activity model. Organism: Saccharomyces cerevisiae S288C.

Annotated activities:
- MRP17 acts in mitochondrial translation [curator inference: PMID 9151978]
- MRP17 has structural constituent of ribosome [direct assay: PMID 12392552]
Other statements:
- MRP17 (located in mitochondrion) [high throughput direct assay: PMID 16823961]
- MRP17 (part of mitochondrial small ribosomal subunit) [direct assay: PMID 9151978]